Glycine biosynthesis in Xylella fastidiosa (strain Temecula1 / ATCC 700964)

Class: Amino-acid biosynthesis

Sub-pathway: glycine from L-serine
Step 1 of 1: Serine hydroxymethyltransferase, gene glyA (PD_1750), UniProt Q87AS2, EC 2.1.2.1
  (6R)-5,10-methylene-5,6,7,8-tetrahydrofolate + glycine + H2O = (6S)-5,6,7,8-tetrahydrofolate + L-serine [RHEA:15481]
  Cofactors: pyridoxal 5'-phosphate
  Location: Cytoplasm
  Evidence for the pathway: by sequence model
